SNPeffect: identifying functional roles of SNPs using metabolic networks
SNPeffect: identifying functional roles of SNPs using metabolic networks. Debolina Sarkar, et al. Plant J. 2020 Jul;103(2):512-531. PMC9328443, F7

Interpathway and intrapathway epistatic interactions in Populus and Arabidopsis. (a) Negative epistatic interactions between genes (red dotted lines) identified to have functional SNPs in the mevalonate (MVA) and methylerythritol 4‐phosphate (MEP) pathways of terpenoid biosynthesis in P. trichocarpa. (b) Intrapathway epistatic interactions between genes identified to have functional SNPs in the lignin biosynthesis pathway of A. thaliana. 2‐C‐methyl‐d‐erythritol 2,4‐cyclodiphosphate synthase; CDP‐ME, CDP‐methyl‐d‐erythritol; CDP‐ME‐2P, CDP‐methyl‐d‐erythritol 2‐phosphate; DXP, deoxyxylulose‐5‐phosphate; DXP reductoisomerase, deoxyxylulose‐5‐phosphate reductoisomerase; HMG‐CoA: 3‐hydroxy‐3‐methylglutaryl‐CoA; HMG‐CoA synthase: hydroxymethylglutaryl‐CoA synthase; IPP, isopentenyl diphosphate; ME‐2, 4cP, 2‐C‐methyl‐d‐erythritol‐2,4‐cyclodiphosphate; MECDP synthase, HMBDP, (e)‐4‐hydroxy‐3‐methylbut‐2‐en‐1‐yl diphosphate; MVA kinase, mevalonate kinase; phosphoMVA kinase, phosphomevalonate kinase. Metabolite names are shown in blue, gene IDs in black and corresponding enzymes in orange.

Candidate Homo sapiens genes, from OCR of the figure and alias matching: KLHL27, ME2, COMT
